Pseudomonas aeruginosa LPS core precursor 6+KDO2-lipidA (cpd17063) in ModelSEED biochemistry

formula C152H271N2O84P2, charge 0

Synonyms: Pseudomonas aeruginosa LPS core precursor 6 + KDO2-lipidA

Formed in:
- UDP-glucose + Pseudomonas aeruginosa LPS core precursor 5+KDO2-lipidA <=> UDP + Pseudomonas aeruginosa LPS core precursor 6+KDO2-lipidA (rxn13869)
Consumed in:
- 3 ATP + Pseudomonas aeruginosa LPS core precursor 6+KDO2-lipidA <=> 3 ADP + 3 H+ + Pseudomonas aeruginosa LPS core precursor 7+KDO2-lipidA (rxn13870)